Indoramin hydrochloride (USAN)
KEGG drug D04532

Properties
Formula: C22H25N3O. HCl
Exact mass: 383.1764
Mol weight: 383.9143

Efficacy
Antihypertensive, alpha1-Adrenergic receptor antagonist

Targets
ADRA1

Pathways of the targets
Neuroactive ligand-receptor interaction (hsa04080)
Adrenergic signaling in cardiomyocytes (hsa04261)
Vascular smooth muscle contraction (hsa04270)

Interactions
Drug interaction

Class
Cardiovascular agent
DG01466  Adrenergic receptor antagonist
DG01465  alpha-Adrenergic receptor antagonist
DG01457  alpha1-Adrenergic receptor antagonist
DG01739  Peripherally-acting antiadrenergic

Classification
Anatomical Therapeutic Chemical (ATC) classification > C CARDIOVASCULAR SYSTEM > C02 ANTIHYPERTENSIVES > C02C ANTIADRENERGIC AGENTS, PERIPHERALLY ACTING > C02CA Alpha-adrenoreceptor antagonists > C02CA02 Indoramin
Drug groups > Cardiovascular agent > DG01466  Adrenergic receptor antagonist > DG01465  alpha-Adrenergic receptor antagonist > DG01457  alpha1-Adrenergic receptor antagonist > DG00254  Indoramin
Drug groups > Cardiovascular agent > DG01739  Peripherally-acting antiadrenergic > DG00254  Indoramin
Target-based classification of drugs > G Protein-coupled receptors > Rhodopsin family > Adrenaline > ADRA1

Comment
ATC code: C02CA02
Chemical structure group: DG00254

Cross-references
CAS: 38821-52-2
PubChem: 47206379
LigandBox: D04532
NIKKAJI: J321.775B
